# IL1R2
Type: protein
Organism: Homo sapiens
Identifier: P27930
Protein name: Interleukin-1 receptor type 2

Curated causal relations that act on it:
- IL1B (Interleukin-1 beta) down-regulates IL1R2 by binding.
  Evidence (PMID 8332913; Homo sapiens, monocyte): Interleukin-1 (il-1) interacts with cells through two types of binding molecules, il-1 type i receptor (il-1r i) and il-1r ii. Il-1r ii inhibits il-1 activity by acting as a decoy target for il-1